Organism: Homo sapiens

Regulation collected from pathway and interaction resources:
1. FOXP3 (Forkhead box protein P3) regulates transcription of [this gene product] [HTRIdb; PMID 20554955]
2. KLF8 (Krueppel-like factor 8) induces transcription of [this gene product] [TRRUST, DoRothEA confidence D; PMID 24096480]

Intercellular roles and location: intracellular

Target: EPSTI1
Identifier: Q96J88
Protein name: Epithelial-stromal interaction protein 1